MNXR161606: Phospholipid: diacylglycerol acyltransferase (14:0/20:5(5Z,8Z,11Z,14Z,17Z)/20:4(5Z,8Z,11Z,14Z))

Reaction: 1,2-Diacyl-sn-glycerol(14:0/20:5(5Z,8Z,11Z,14Z,17Z)) (MNXM1091508) + Phosphatidylethanolamine(18:0/20:4(5Z,8Z,11Z,14Z)) (MNXM1093872) = Triacylglycerol (14:0/20:5(5Z,8Z,11Z,14Z,17Z)/20:4(5Z,8Z,11Z,14Z)) (MNXM1094168) + 1-octadecanoyl-sn-glycero-3-phosphoethanolamine (MNXM722840)
Not balanced or not checked.
Compounds:
- 1,2-Diacyl-sn-glycerol(14:0/20:5(5Z,8Z,11Z,14Z,17Z)) (MNXM1091508; biggM:12dgr140205n3)
- Phosphatidylethanolamine(18:0/20:4(5Z,8Z,11Z,14Z)) (MNXM1093872; biggM:pe180204n6)
- Triacylglycerol (14:0/20:5(5Z,8Z,11Z,14Z,17Z)/20:4(5Z,8Z,11Z,14Z)) (MNXM1094168; biggM:tag140205n3204n6)
- 1-octadecanoyl-sn-glycero-3-phosphoethanolamine (MNXM722840; chebi:75036), C23H48NO7P, charge 0, SMILES CCCCCCCCCCCCCCCCCC(=O)OC[C@@H](O)COP(=O)([O-])OCC[NH3+]

The same reaction in each source database:
- BiGG PLDAGAT_MYRS_EPA_ARA_PE_12_c (Phospholipid: diacylglycerol acyltransferase (14:0/20:5(5Z,8Z,11Z,14Z,17Z)/20:4(5Z,8Z,11Z,14Z))): 1-Acyl-sn-glycero-3-phosphoethanolamine (n-C18:0) + Triacylglycerol (14:0/20:5(5Z,8Z,11Z,14Z,17Z)/20:4(5Z,8Z,11Z,14Z)) = 1,2-Diacyl-sn-glycerol(14:0/20:5(5Z,8Z,11Z,14Z,17Z)) + Phosphatidylethanolamine(18:0/20:4(5Z,8Z,11Z,14Z))
